IPK1 (SGD:S000002723)
Organism: Saccharomyces cerevisiae S288C
Type: Gene Ontology causal activity model

Annotated activities:
- IPK1 has inositol-1,3,4,5,6-pentakisphosphate 2-kinase activity [PMID 10960485]
- IPK1 acts in nuclear-transcribed mRNA catabolic process, non-stop decay [PMID 17660569]
- IPK1 acts in inositol phosphate biosynthetic process [PMID 10960485]
Other statements:
- IPK1 (located in nucleus) [PMID 10390371]